ErbB signaling and inhibition in tumour cell
Molecular Mechanisms of Cardiotoxicity Induced by ErbB Receptor Inhibitor Cancer Therapeutics. Anne-Sophie Hervent, et al. Int J Mol Sci. 2012;13(10):12268-12286. PMC3497272, F2

Mechanisms of ErbB signaling and inhibition in tumour cell. Oncogenic signaling incancer cells can be mediated by overexpressed ErbB2, ErbB2 homodimers or ErbB2/ErbB3 heterodimers, and also by ErbB1 homodimers or ErbB1/ErbB2 heterodimers. These events trigger signaling through a complex array of intracellular pathways that initiate and control a range of cellular processes. Out of many signaling event in a network, three key signaling pathways are the Ras-Erk (mitogen-activated protein kinase (MAPK)), the phosphatidylinositol 3-kinase (PI3K)–AKT and the Janus Kinase (JAK-STAT) pathway. The monoclonal antibodies (mAbs) cetuximab, panitumumab, trastuzumab and pertuzumab act extracellulary by blocking ligand binding and/or receptor dimerization. The small molecule tyrosine kinase inhibitors (TKI) gefitinib, erlotinib and lapatinib compete with ATP in the tyrosine-kinase domain of the receptor and block tyrosine kinase activity. Both interrupt downstream signaling. In addition to inhibiting ErbB signaling, mAbs might also mediate anti-tumour effects through antibody-dependent cell-mediated cytotoxicity (ADCC). Inhibition of ErbB2 by trastuzumab impairs all downstream events, in particular reversing BCL2-antagonist of cell death (BAD) inhibition, leading to a decrease in anti-apoptotic Bcl-xL expression. This leads to a destabilization of the mitochrondrial membrane and ATP depletion, cytochroom c release and caspase activation. Only signaling through these three pathways and known subcellular processes are shown here for simplicity.

Automatic matches of the figure's words to Homo sapiens gene names (unchecked): ERBB3, ERBB2, GAB1, GRB2, GAB2, STAT3, BAD, BAX, BCL2
Automatic matches of the figure's words to Mus musculus gene names (unchecked): Erbb3, Erbb2, Gab1, Grb2, Gab2, Stat3, ras, Bad, Bax, Bcl2
